Automatic matches of the figure's words to Homo sapiens gene names (unchecked): AKT2, RUNX2, AKT1, AKT3

Caption: PC1 functions as a mechanosensory molecule that senses external mechanical stimuli, thereby converting these mechanical signals into potentiation of intracellular calcium. Then calcium-dependent Akt phosphorylates and then leads to the phosphorylation of GSK-3β. The phospho-GSK-3β inhibits β-catenin for proteolysis, which leads to active β-catenin nuclear translocation and transcriptional regulation of genes involved in osteoblastic proliferation and differentiation such as Runx2.
Paper: Polycystin-1 Mediates Mechanical Strain-Induced Osteoblastic Mechanoresponses via Potentiation of Intracellular Calcium and Akt/β-Catenin Pathway. Hua Wang, et al. PLoS One. 2014;9(3):e91730. PMC3950298, Figure 9
Pathway figure: Polycystin-1 Mediates Mechanical Strain-Induced Osteoblastic Mechanoresponses via Potentiation of Intracellular Calcium and Akt/Beta-Catenin Pathway
